# PHGDH
Type: protein
Organism: Homo sapiens
Identifier: O43175
Protein name: D-3-phosphoglycerate dehydrogenase

Targets:
PHGDH up-regulates the activity of (R)-2-hydroxyglutarate(2-) (small molecule) by chemical modification. PMID 25406093
PHGDH up-regulates the activity of 3-phosphonato-D-glycerate(3-) (small molecule) by chemical modification. PMID 25406093
PHGDH up-regulates the activity of 3-phosphonatooxypyruvate(3-) (small molecule) by chemical modification. PMID 25406093